L-threonine biosynthesis in Nostoc punctiforme (strain ATCC 29133 / PCC 73102)

Class: Amino-acid biosynthesis

Sub-pathway: L-threonine from L-aspartate
Step 4 of 5: Homoserine kinase, gene thrB (Npun_R2297), UniProt B2J7E8, EC 2.7.1.39
  L-homoserine + ATP = O-phospho-L-homoserine + ADP + H(+) [RHEA:13985]
  Location: Cytoplasm
  Evidence for the pathway: by sequence model
